EC 3.6.1.77: coenzyme A diphosphatase

Reaction catalysed:
- CoA + H2O = (R)-4'-phosphopantetheine + adenosine 3',5'-bisphosphate + 2 H(+)
Other names: CoA diphosphohydrolase; CoA pyrophosphatase; coenzyme A pyrophosphatase
Comments:
- The enzyme belongs to the Nudix hydrolase family.
- It has been reported from bacteria, yeast, and mammals.
- Activity is higher with oxidized disulfide CoA than with reduced CoA.
Class: Hydrolases (EC 3.-.-.-) > Acting on acid anhydrides (EC 3.6.-.-) > In phosphorus-containing anhydrides (EC 3.6.1.-)
Rhea reactions: CoA + H2O = (R)-4'-phosphopantetheine + adenosine 3',5'-bisphosphate + 2 H(+) (RHEA:64988)
Cofactors recorded on its proteins: Mg(2+) (13), Mn(2+) (13)

Swiss-Prot proteins (13 in 9 organisms):
- Deinococcus radiodurans (strain ATCC 13939 / DSM 20539 / JCM 16871 / CCUG 27074 / LMG 4051 / NBRC 15346 / NCIMB 9279 / VKM B-1422 / R1): DR_1184 (Q9RV46)
- Gallus gallus (Chicken): NUDT19 (Q5ZL13)
- Homo sapiens (Human): NUDT19 (A8MXV4), NUDT7 (P0C024), NUDT8 (Q8WV74)
- Mus caroli (Ryukyu mouse) (Ricefield mouse): Nudt19 (Q7M0H3)
- Mus musculus (Mouse): Nudt19 (P11930), Nudt7 (Q99P30), Nudt8 (Q9CR24)
- Mus saxicola (Elliot's brown spiny mouse) (Rock-loving mouse): Nudt19 (Q7M0H4)
- Rattus norvegicus (Rat): Nudt19 (Q6AYD9)
- Saccharomyces cerevisiae (strain ATCC 204508 / S288c) (Baker's yeast): PCD1 (Q12524)
- Xenopus laevis (African clawed frog): nudt19 (Q5PQ50)
